Curated chemical-gene interactions, Comparative Toxicogenomics Database
Organism: organism not stated

Effects on cell and tissue processes:
- [Haloperidol results in decreased cholesterol biosynthetic process] which results in decreased metabolism of the compound (PMID 29698737)

Compound: 7-dehydrocholesterol (MeSH C016705)
